Regulated operon: ntdR
Organism: Bacillus subtilis 168
Source: DBTBS 4.1

Genes
Genes Synonyms Direction Genome position Function COG ID
yhjM ntdR + 1129715..1130704 COG1609K

Operon evidence: Genome analysis; both sides are on the opposite strand
Reference: Inaoka T, et al. (2004)

Promoters

Binding factor Regulation Location Absolute position Binding seq.(cis-element) Experimental evidence
unknown Promoter -50:+10 1129584..1129643 TACCTGAAATCTTAACCTGTTTTTGCATGAACAGTACCTCCAATGATTTTATAATCTAAA Inaoka T, et al. (2004): PE

Terminator

Terminator sequence Absolute position Position from stop codon Free energy [kcal/mol] Downstream of
CACTACTGCCGCTGATTGAGCTCTTTTTGTCTTTTTTT
          >>>     <<<
1130933..1130943
229..239
-4.7
yhjM
